Pathway figure: CGAS-STING signaling pathway and its role in innate immunity
Paper: Targeting cGAS-STING: modulating the immune landscape of hepatic diseases. Feng Xue, et al. Front Immunol. 2025;16(NA). PMC11911377, F1
Text mining of the figure suggests these Homo sapiens genes: IRF3, IFNAR2, IFNAR1, STAT2, STAT1, TBK1, CXCL10, TNF

Caption: The cGAS-STING signaling pathway and its role in innate immunity. This illustration depicts the activation and downstream signaling cascade of the cGAS-STING pathway, a crucial component of the innate immune response to cytosolic DNA. Various sources, including dead cells, tumor cells, DNA and retroviruses, and self-DNA, can release dsDNA into the cytoplasm, triggering cGAS activation. Upon binding to dsDNA, cGAS catalyzes the synthesis of cGAMP, which acts as a second messenger to activate STING on the ER. Activated STING translocates to the Golgi apparatus, where it activates TBK1, leading to the phosphorylation of both STING and IRF3. Phosphorylated IRF3 dimerizes and induces the transcription of IFN-I. Simultaneously, STING activates IKK, resulting in the release and nuclear translocation of NF-κB, which promotes the transcription of pro-inflammatory cytokines. IFN-I, in turn, binds to its receptor (IFNAR) and initiates the JAK-STAT signaling pathway, leading to the expression of ISGs. These ISGs contribute to diverse immune responses, including enhanced antigen presentation, T cell and NK cell activation, antibody production, and direct pathogen elimination. The cGAS-STING pathway also regulates the inflammatory response through autophagy, which can degrade STING
